Pathway figure: Cell signaling underlying the regulation of actomyosin contraction
Paper: Rho-Rho kinase pathway in the actomyosin contraction and cell-matrix adhesion in immortalized human trabecular meshwork cells. C. Ramachandran, et al. Mol Vis. 2011;17:1877-1890. PMC3144732, F9
Possible Homo sapiens genes, matched automatically to the figure's text: MYLK, RHO, ILK

Caption: Cell signaling underlying the regulation of actomyosin contraction. A: MLC phosphorylation: MLC kinase (MLCK) drives phosphorylation and MLC phosphatase (MLCP) induces dephosphorylation. MLCP is a trimeric complex consisting of a phosphatase (PP1cδ), a myosin-binding subunit (MYPT1), and a subunit of unknown function (M20). MLCP activity is regulated by kinases like ROCK and integrin-linked kinase (ILK) through phosphorylation of MYPT1 at specific sites. This inactivates the catalytic subunit, thus preventing MLC dephosphorylation. B: Autoinhibition of MLCP: The substrate site of PP1cδ is accessible when neither Thr696 nor Thr853 is phosphorylated. However, when MYPT1 is phosphorylated at Thr696 or Thr853, the phosphorylated residues interact with the active site of PP1cδ and suppress the phosphatase activity. While both ROCK and ILK are known to phosphorylate Thr696, phosphorylation at Thr853 seems to be regulated exclusively by ROCK.
